Pathway: ADP-L-glycero-beta-D-manno-heptose biosynthesis
Organism: Edwardsiella ictaluri (strain 93-146)

Class: Nucleotide-sugar biosynthesis

Sub-pathway: ADP-L-glycero-beta-D-manno-heptose from D-glycero-beta-D-manno-heptose 7-phosphate
Step 1 of 4: Bifunctional protein HldE, gene hldE (NT01EI_0538), UniProt C5BHH2, EC 2.7.1.167, 2.7.7.70
  D-glycero-beta-D-manno-heptose 7-phosphate + ATP = D-glycero-beta-D-manno-heptose 1,7-bisphosphate + ADP + H(+) [RHEA:27473]
  D-glycero-beta-D-manno-heptose 1-phosphate + ATP + H(+) = ADP-D-glycero-beta-D-manno-heptose + diphosphate [RHEA:27465]
  Function: Catalyzes the phosphorylation of D-glycero-D-manno-heptose 7-phosphate at the C-1 position to selectively form D-glycero-beta-D-manno-heptose-1,7-bisphosphate.
  Function: Catalyzes the ADP transfer from ATP to D-glycero-beta-D-manno-heptose 1-phosphate, yielding ADP-D-glycero-beta-D-manno-heptose.
  Evidence for the pathway: by sequence model
Step 3 of 4: Bifunctional protein HldE, gene hldE (NT01EI_0538), UniProt C5BHH2, EC 2.7.1.167, 2.7.7.70
  D-glycero-beta-D-manno-heptose 7-phosphate + ATP = D-glycero-beta-D-manno-heptose 1,7-bisphosphate + ADP + H(+) [RHEA:27473]
  D-glycero-beta-D-manno-heptose 1-phosphate + ATP + H(+) = ADP-D-glycero-beta-D-manno-heptose + diphosphate [RHEA:27465]
  Function: Catalyzes the phosphorylation of D-glycero-D-manno-heptose 7-phosphate at the C-1 position to selectively form D-glycero-beta-D-manno-heptose-1,7-bisphosphate.
  Function: Catalyzes the ADP transfer from ATP to D-glycero-beta-D-manno-heptose 1-phosphate, yielding ADP-D-glycero-beta-D-manno-heptose.
  Evidence for the pathway: by sequence model
Step 4 of 4: ADP-L-glycero-D-manno-heptose-6-epimerase, gene hldD (NT01EI_0072), UniProt C5BB97, EC 5.1.3.20
  ADP-D-glycero-beta-D-manno-heptose = ADP-L-glycero-beta-D-manno-heptose [RHEA:17577]
  Cofactors: NADP(+)
  Evidence for the pathway: by sequence model
